Horhammericine (cpd08488) in ModelSEED biochemistry

formula C21H25N2O4, charge 1, mass 368.0; SMILES COC(=O)C1=C2Nc3ccccc3[C@@]23CC[NH+]2CC4OC4[C@@](C(C)O)(C1)[C@H]23; InChIKey QVNXPWJNUKKMHP-SJSDVCPDSA-O

KEGG C11677

Formed in:
- Lochnericine => Horhammericine (rxn04098)
- O2- + Tabersonine => Horhammericine (rxn04099)
- 19-Hydroxytabersonine <=> Horhammericine (rxn04102)
- Tabersonine => Horhammericine (rxn06988)